Possible Homo sapiens genes, matched automatically to the figure's text: APC, GSK3B, CTNNB1, CCND1

Caption: Oxidative stress plays a dual role in CRC development. The limited oxidative stress levels are crucial for maintaining normal colonic epithelium by inhibiting the Wnt/β-catenin signaling pathway, thereby preventing uncontrolled cell proliferation. Under conditions of APC mutation, elevated oxidative stress can promote cancer stemness and EMT, contributing to cancer progression and drug resistance. The figure highlights how disruption of the balance between ROS production and antioxidant defenses can lead to pathological outcomes. This figure was created specifically for this article with BioRender
Paper: The interplay between driver mutation and oxidative stress in colorectal cancer: from pathogenesis to therapeutics. Qi Huang, et al. J Transl Med. 2025;23(NA). PMC12150591, F2
Pathway figure: Oxidative stress plays a dual role in CRC development
